Organism: Homo sapiens
Assembly: Heterodimer

Components:
- BIRC2 (Baculoviral IAP repeat-containing protein 2, UniProt Q13490), 1 copy
- DIABLO (Diablo IAP-binding mitochondrial protein, UniProt Q9NR28), 1 copy

EC: 2.3.2.27
PDB structures: 3D9U
hu.MAP: huMAP3_07387.1
Evidence: physical interaction evidence used in manual assertion (ECO:0000353); intact:EBI-9086536
References: PMID 19153467, PMID 16282325, PMID 10929712

Complex: BIRC2-DIABLO apoptosis modulator complex
Complex Portal accession: CPX-19271
Also called: RNF48-SMAC complex; MIHB-SMAC complex; API1-SMAC complex

Pro-apototic complex, formation of which disrupts the inhibition of caspase activity by BIRC2. Plays a key regulatory role in maintaining the balance between cell survival and programmed cell death under physiological conditions. The complex functions as a modulator of cell fate, contributing to tissue homeostasis, immune regulation, and developmental cell turnover.

Properties: DIABLO’s N-terminal motif (AVPIAQ) docks into a shallow groove within the BIR domain of BIRC2, anchoring via a charge-stabilized hydrogen bond at its N-terminus. This mode of binding mimics the interaction between IAP proteins and caspases, where the IAP-binding motif (IBM) on caspases engages the same surface on the BIR domain.

Gene Ontology: survivin complex (GO:1990713); regulation of apoptotic process (GO:0042981); regulation of cell cycle (GO:0051726)